Biosynthesis of erdacin in uncultured soil bacterium V167

Organism: uncultured soil bacterium V167 (NCBI taxon 684592)
Biosynthetic class: PKS
Locus: FJ719113.1
Annotation: completeness unknown, quality questionable.

Compounds
erdacin: C26H18O9, 474.0951 Da; SMILES CC(=O)[C@H]1C2=C3C(C(C(C)=O)=C2C2=CC=CC(O)=C2[C@@]1(O)C(O)=O)=C(O)C(=O)C1=C(O)C=CC=C31; bioactivity: antioxidant, surfactant; database ids npatlas:NPA015846

Genes, in cluster order
ACX83616.1 (251 aa, - strand): unknown
ACX83617.1 (430 aa, + strand): keto-acyl synthase alpha. predicted role: biosynthetic; domain order PKS_KS(Iterative-KS)
ACX83618.1 (407 aa, + strand): keto-acyl synthase beta. predicted role: biosynthetic; domain order PKS_KS(Iterative-KS)
ACX83619.1 (89 aa, + strand): acyl carrier protein. predicted role: biosynthetic, additional; domain order ACP
ACX83620.1 (316 aa, + strand): aromatase. predicted role: biosynthetic, additional; domain order Polyketide_cyc2
ACX83621.1 (261 aa, - strand): keto reductase. predicted role: biosynthetic, additional; domain order PKS_KR
ACX83622.1 (153 aa, + strand): ActVI-A like
ACX83623.1 (317 aa, + strand): putative acyl-CoA dehydrogenase
ACX83624.1 (266 aa, + strand): putative 4'-phosphopantetheinyl transferase. predicted role: biosynthetic, additional; domain order ACPS
ACX83625.1 (272 aa, - strand): putative pathway-specific transcriptional activator. predicted role: regulatory
ACX83626.1 (192 aa, + strand): hypothetical
ACX83627.1 (395 aa, + strand): putative two component sensory kinase. predicted role: regulatory
ACX83628.1 (191 aa, - strand): putative two-component response regulator. predicted role: regulatory
ACX83629.1 (413 aa, - strand): putative major facilitator transporter. predicted role: transport
ACX83630.1 (344 aa, - strand): putative aldo/keto reductase. predicted role: biosynthetic, additional
ACX83631.1 (226 aa, - strand): putative membrane protein
ACX83632.1 (110 aa, - strand): hypothetical
ACX83633.1 (157 aa, - strand): hypothetical
ACX83634.1 (104 aa, + strand): putative transcriptional regulator. predicted role: regulatory
ACX83635.1 (206 aa, - strand): putative flavodoxin
ACX83636.1 (406 aa, + strand): FAD-dependent monooxygenase. predicted role: biosynthetic, additional
ACX83637.1 (125 aa, + strand): keto reductase assesory protein
ACX83638.1 (302 aa, + strand): cyclase. predicted role: resistance
ACX83639.1 (177 aa, + strand): unknown. predicted role: biosynthetic, additional
ACX83640.1 (287 aa, + strand): unknown. predicted role: biosynthetic, additional

References: PMID 19621341